GabR regulon
Burkholderia glumae BGR1, RegPrecise 3

Biological process: Gamma-aminobutyrate utilization
Effector: Gamma-aminobutyric acid
Regulator family: GntR/MocR
Regulator locus tag: bglu_2g03390
Regulog: GabR - Burkholderia
Regulator type: Transcription factor
Size: 2 genes in 1 operons
Method: comparative genomics reconstruction; positions are relative to the first gene's start codon

Regulated operons:
Operon gabT-gabD
  Site: TTGGCTC-(16)-ATGGCTC-(9)-GAGCCAA at -127 (score 11.9)
  gabT (bglu_2g03380): Gamma-aminobutyrate:alpha-ketoglutarate aminotransferase (EC 2.6.1.19)
  gabD (bglu_2g03370): Succinate-semialdehyde dehydrogenase [NADP+] (EC 1.2.1.16)
